CXCR4: innate immunity interactions
Curated in InnateDB. Organism: Homo sapiens.

CCR2 physically associates with CXCR4 (physical association). bioluminescence resonance energy transfer, epithelial cell, embryonic kidney cell line, PMID 19758998
CCR5 physically associates with CXCR4 (physical association). bioluminescence resonance energy transfer, epithelial cell, embryonic kidney cell line, PMID 19758998
CCR5 physically associates with CXCR4 (physical association). competition binding, epithelial cell, ovary, PMID 19758998
CXCR4 physically associates with CXCL12 (SDF1a) (physical association). nuclear magnetic resonance, PMID 16725153
CXCR4 physically associates with CXCR4 (physical association). bioluminescence resonance energy transfer, epithelial cell, embryonic kidney cell line, PMID 19758998